Mitochondria and Other Organelles in Neural Development and Their Potential as Therapeutic Targets in Neurodegenerative Diseases
Mitochondria and Other Organelles in Neural Development and Their Potential as Therapeutic Targets in Neurodegenerative Diseases. Shuyuan Zhang, et al. Front Neurosci. 2022;16:853911. PMC9016280, F2

Mitochondria participate in neural differentiation in neural stem cells (NSCs) and committed cells. (A) Intermediate metabolites generated in the tricarboxylic acid (TCA) cycle, such as α–ketoglutarate (αKG), can regulate neurogenesis through histone/DNA demethylation for the maintenance of stem cell pluripotency. Reactive oxygen species (ROS) generated through NADPH-oxidase (NOX) can regulate the proliferation of NSCs via the PI3K/AKT pathway. (B) In committed cells, the metabolic pattern gradually switches from glycolysis to oxidative phosphorylation (OXPHOS). ROS generated through the electron transport chain (ETC) can activate self-renewal-inhibiting and neural differentiation-promoting genes via NRF2-dependent retrograde signaling. In contrast, ROS can also facilitate the SIRT1-mediated inhibition of Mash1 expression, thereby guiding NPCs to an astroglial fate.

Possible Homo sapiens genes, matched automatically to the figure's text: MTOR, BAD, SIRT1
